Candidate Homo sapiens genes, from OCR of the figure and alias matching: NPS, ACE2, C4B

Caption: Proposed reaction mechanisms of various engineered NMs against SARS-CoV-2, action mechanisms outside host cell (I) blocking of virus entry through either binding with the virus spike protein or blocking its cell receptor (ACE2) by virus-like NPs, polymeric NPs, and SARS-CoV-2 spike protein NPs (has not been prepared yet); (II) dissolving the lipid bilayer of SARS-CoV-2 envelope by nano-emulsion, liposomes, and solid-lipid NPs; and (III) initiation of extracellular ROS by Ag NPs. Actions inside host cell include activation of transcription factors by receptor signaling as a response of viral RNA and either the formation of pro-inflammatory cytokines (IL-1B) and activation of Th2 pathway ending with the formation of neutralizing antibodies (IL-4, IL-5, and IL-13) or Th1 pathway activation and the formation of opsonizing antibodies (IgE, C4b, C3b, and IgG)
Paper: Engineered nanomaterials as fighters against SARS-CoV-2: The way to control and treat pandemics. Mohamed Abd Elkodous, et al. Environ Sci Pollut Res Int. 2020 Oct 17 :1-7. PMC7568023, F2
Pathway figure: Engineered nanomaterials as fighters against SARS-CoV-2: The way to control and treat pandemics
